Organism: Pseudomonas aeruginosa PAO1
Location: Cytoplasmic Membrane
General function: transport, D-alanine transport
Specific function: transporter activity

Protein: branched chain amino acid ABC transporter membrane protein (PA4912)